MNXR105967: Amino Acid-Polyamine-Organocation (APC)

Reaction: L-glutamine [side 1] + L-citrulline [side 2] = L-glutamine [side 2] + L-citrulline [side 1]
Mass and charge balanced. Transport between compartments.
EC numbers: 2.A.3.8.15

The same reaction in each source database:
- BiGG r2058 (Amino Acid-Polyamine-Organocation (APC)): L-Citrulline [cytosol] + L-Glutamine [extracellular] = L-Glutamine [cytosol] + L-Citrulline [extracellular]
